SynGO synapse annotation of Syn1
Organism: Mus musculus
Type: Gene Ontology causal activity model
Rationale: In this paper, the authors used the fluorescence imaging of FM1-43 dye to investigate the neurotransmitter release in wild type and Synapsin I KO mice. They showed that the number of vesicles that release their content and the total recycling vesicle pool is reduced by 60-70%.. Experimental description: FM 1-43 uptake and release in hippocampal neurons cultured from synapsin I knock-out and wild-type mice.
Gene products: Syn1

Annotated activities:
1. activity of Syn1 [cell-based assay, knockout, wide-field fluorescence microscopy: PMID 8794863]
   part of: regulation of synaptic vesicle cycle (occurs in hippocampal formation) [PMID 8794863]